Participants:
- 1-(9Z-octadecenoyl)-sn-glycero-3-phosphate [1-oleoyl-sn-glycero-3-phosphate(2−)]: CHEBI:74544; formula C21H39O7P, charge -2; SMILES CCCCCCCC/C=C\CCCCCCCC(=O)OC[C@@H](O)COP(=O)([O-])[O-]
- (5Z,8Z,11Z,14Z)-eicosatetraenoyl-CoA [arachidonoyl-CoA(4−)]: CHEBI:57368; formula C41H62N7O17P3S, charge -4; SMILES CCCCC/C=C\C/C=C\C/C=C\C/C=C\CCCC(=O)SCCNC(=O)CCNC(=O)[C@H](O)C(C)(C)COP(=O)([O-])OP(=O)([O-])OC[C@H]1O[C@@H](n2cnc3c(N)ncnc32)[C@H](O)[C@@H]1OP(=O)([O-])[O-]
- 1-(9Z)-octadecenoyl-2-(5Z,8Z,11Z,14Z)-eicosatetraenoyl-sn-glycero-3-phosphate [1-oleoyl-2-arachidonoyl-sn-glycero-3-phosphate(2−)]: CHEBI:74928; formula C41H69O8P, charge -2; SMILES CCCCC/C=C\C/C=C\C/C=C\C/C=C\CCCC(=O)O[C@H](COC(=O)CCCCCCC/C=C\CCCCCCCC)COP(=O)([O-])[O-]
- CoA [coenzyme A(4−)]: CHEBI:57287; formula C21H32N7O16P3S, charge -4; SMILES CC(C)(COP(=O)([O-])OP(=O)([O-])OC[C@H]1O[C@@H](n2cnc3c(N)ncnc32)[C@H](O)[C@@H]1OP(=O)([O-])[O-])[C@@H](O)C(=O)NCCC(=O)NCCS
Reaction SMILES (left to right): CCCCCCCC/C=C\CCCCCCCC(=O)OC[C@@H](O)COP(=O)([O-])[O-].CCCCC/C=C\C/C=C\C/C=C\C/C=C\CCCC(=O)SCCNC(=O)CCNC(=O)[C@H](O)C(C)(C)COP(=O)([O-])OP(=O)([O-])OC[C@H]1O[C@@H](N2C=NC3=C2N=CN=C3N)[C@H](O)[C@@H]1OP(=O)([O-])[O-]>>CCCCC/C=C\C/C=C\C/C=C\C/C=C\CCCC(=O)O[C@H](COC(=O)CCCCCCC/C=C\CCCCCCCC)COP(=O)([O-])[O-].CC(C)(COP(=O)([O-])OP(=O)([O-])OC[C@H]1O[C@@H](N2C=NC3=C2N=CN=C3N)[C@H](O)[C@@H]1OP(=O)([O-])[O-])[C@@H](O)C(=O)NCCC(=O)NCCS
Status: approved, chemically balanced.

Enzymes curated in Swiss-Prot (19 proteins, 7 organisms):
- Homo sapiens (Human): GPAT2, Glycerol-3-phosphate acyltransferase 2, mitochondrial (Q6NUI2; physiological direction left-to-right; by similarity); ABHD5, 1-acylglycerol-3-phosphate O-acyltransferase ABHD5 (Q8WTS1; physiological direction left-to-right; by similarity); AGPAT1, 1-acyl-sn-glycerol-3-phosphate acyltransferase alpha (Q99943; physiological direction left-to-right; experimental; PMID:9461603); AGPAT3, 1-acyl-sn-glycerol-3-phosphate acyltransferase gamma (Q9NRZ7; physiological direction left-to-right; experimental; PMID:21173190); PNPLA3, 1-acylglycerol-3-phosphate O-acyltransferase PNPLA3 (Q9NST1; physiological direction left-to-right; experimental; PMID:22560221); AGPAT5, 1-acyl-sn-glycerol-3-phosphate acyltransferase epsilon (Q9NUQ2; physiological direction left-to-right; experimental; PMID:21173190)
- Mus musculus (Mouse): Agpat1, 1-acyl-sn-glycerol-3-phosphate acyltransferase alpha (O35083; physiological direction left-to-right; by similarity); Gpat2, Glycerol-3-phosphate acyltransferase 2, mitochondrial (Q14DK4; physiological direction left-to-right; experimental; PMID:22905194); Pnpla3, 1-acylglycerol-3-phosphate O-acyltransferase Pnpla3 (Q91WW7; physiological direction left-to-right; experimental; PMID:22560221); Agpat5, 1-acyl-sn-glycerol-3-phosphate acyltransferase epsilon (Q9D1E8; physiological direction left-to-right; by similarity); Agpat3, 1-acyl-sn-glycerol-3-phosphate acyltransferase gamma (Q9D517; physiological direction left-to-right; experimental; PMID:19114731); Abhd5, 1-acylglycerol-3-phosphate O-acyltransferase ABHD5 (Q9DBL9; physiological direction left-to-right; experimental; PMID:19801371)
- Bos taurus (Bovine): AGPAT1, 1-acyl-sn-glycerol-3-phosphate acyltransferase alpha (Q95JH2; physiological direction left-to-right; by similarity)
- Ovis aries (Sheep): AGPAT1, 1-acyl-sn-glycerol-3-phosphate acyltransferase alpha (Q95JH0; physiological direction left-to-right; by similarity)
- Pongo abelii (Sumatran orangutan) (Pongo pygmaeus abelii): AGPAT3, 1-acyl-sn-glycerol-3-phosphate acyltransferase gamma (Q5RA57; physiological direction left-to-right; by similarity); ABHD5, 1-acylglycerol-3-phosphate O-acyltransferase ABHD5 (Q5RBI4; physiological direction left-to-right; by similarity)
- Rattus norvegicus (Rat): Gpat2, Glycerol-3-phosphate acyltransferase 2, mitochondrial (D3ZI76; physiological direction left-to-right; by similarity); Abhd5, 1-acylglycerol-3-phosphate O-acyltransferase ABHD5 (Q6QA69; physiological direction left-to-right; by similarity)
- Sus scrofa (Pig): ABHD5, 1-acylglycerol-3-phosphate O-acyltransferase ABHD5 (Q5EE05; physiological direction left-to-right; by similarity)

Literature: PMID:22560221, PMID:21173190, PMID:24333445, PMID:19801371, PMID:19114731, PMID:9461603, PMID:22905194

These participants make up RHEA:37443: 1-(9Z-octadecenoyl)-sn-glycero-3-phosphate + (5Z,8Z,11Z,14Z)-eicosatetraenoyl-CoA = 1-(9Z)-octadecenoyl-2-(5Z,8Z,11Z,14Z)-eicosatetraenoyl-sn-glycero-3-phosphate + CoA
Gene Ontology function: GO:0003841 1-acylglycerol-3-phosphate O-acyltransferase activity
Specific form of: a 1-acyl-sn-glycero-3-phosphate + (5Z,8Z,11Z,14Z)-eicosatetraenoyl-CoA = a 1-acyl-2-(5Z,8Z,11Z,14Z)-eicosatetraenoyl-sn-glycero-3-phosphate + CoA (RHEA:37439)
